MNXR160672: Metabolism (Formation/Degradation) of PheTrpLeu

Reaction: L-leucine + L-tryptophan + L-phenylalanine = Phenylalanyl-Tryptophanyl-Leucine + 2 H2O
Mass and charge balanced.
Compounds:
- L-leucine (MNXM1106761; chebi:57427), C6H13NO2, charge 0, SMILES CC(C)C[C@H]([NH3+])C(=O)[O-]
- L-tryptophan (MNXM741553; chebi:57912), C11H12N2O2, charge 0, SMILES [NH3+][C@@H](CC1=CNC2=C1C=CC=C2)C(=O)[O-]
- L-phenylalanine (MNXM741664; chebi:58095), C9H11NO2, charge 0, SMILES [NH3+][C@@H](CC1=CC=CC=C1)C(=O)[O-]
- Phenylalanyl-Tryptophanyl-Leucine (MNXM744844; biggM:phetrpleu), C26H32N4O4, charge 0, SMILES CC(C)C[C@@H](NC(=O)[C@H](CC1=CNC2=C1C=CC=C2)NC(=O)[C@H](N)CC1=CC=CC=C1)C(=O)O
- H2O (WATER; mnx:WATER), H2O, charge 0, SMILES [H]O[H]

The same reaction in each source database:
- BiGG PHETRPLEUr (Metabolism (Formation/Degradation) of PheTrpLeu): L-Leucine + L-Phenylalanine + L-Tryptophan = 2 H2O H2O + Phenylalanyl-Tryptophanyl-Leucine
